RIOK1 (Homo sapiens): relations recorded in Comparative Toxicogenomics Database
Pathway Commons computed the links between genes from records about chemicals. Many just mean that two genes share a chemical or a treatment in the cited papers.

RIOK1 is affected by 17beta-estradiol [PMID 31614463]; 2,3,7,8-tetrachlorodibenzodioxine [PMID 20106945, 21632981]; 4,4'-sulfonyldiphenol [PMID 25912373]; CGP 52608 [PMID 28238834]; Delta(9)-tetrahydrocannabinol [PMID 29691375]; FR900359 [PMID 37730182]; acrolein [PMID 32699268]; aflatoxin B1 [PMID 22100608, 28458013]; all-trans-retinoic acid [PMID 33167477]; alpha-pinene [PMID 32699268]; aristolochic acid A [PMID 33212167]; benzo[a]pyrene diol epoxide I [PMID 19150397]; caffeine [PMID 35688186]; cyclosporin A [PMID 20106945, 25562108]; formaldehyde [PMID 20655997]; ozone [PMID 32699268, 35430440]; perfluorononanoic acid [PMID 32588087]; quercitrin [PMID 25193878]; ribonucleotide; sodium arsenite [PMID 20371982]; temozolomide [PMID 31758290]; valproic acid [PMID 23179753, 29154799]; volatile organic compound [PMID 32699268].
RIOK1 is in a complex with RORA.